# MEF2D
Type: protein
Organism: Homo sapiens
Identifier: Q14814
Protein name: Myocyte-specific enhancer factor 2D

Curated causal relations that act on it:
- AKT (protein family: AKT1, AKT2, AKT3) up-regulates MEF2D (indirect).
  Evidence (PMID 10896679; Homo sapiens, myoblast, muscle, skeletal muscle): Two candidates that may function as mediators of pi3-k in the phosphorylation of mef2 proteins are pkb and big map kinase 1.
- AKT1 (RAC-alpha serine/threonine-protein kinase) up-regulates MEF2D (indirect).
  Evidence (PMID 10896679; Homo sapiens, myoblast, muscle, skeletal muscle): Two candidates that may function as mediators of pi3-k in the phosphorylation of mef2 proteins are pkb and big map kinase 1.
- EP300 (Histone acetyltransferase p300) up-regulates MEF2D by binding.
  Evidence (PMID 11796223; Homo sapiens): Once released from associated repressors, MEF2 is bound by the p300 coactivator, which possesses histone acetyltransferase activity. Thus, the net result of CaMK signaling to MEF2 complexes is increased histone acetylation (Ac), which relaxes chromatin and stimulates MEF2 target gene transcription.
- NFATC2 (Nuclear factor of activated T-cells, cytoplasmic 2) up-regulates MEF2D by binding.
  Evidence (PMID 11796223; Homo sapiens): Upon dephosphorylation by calcineurin, nfatc2, also referred to as nfatp/nfat1, translocates to the nucleus where it directly associates with mef2a and -d. Nfatc2 stimulates mef2-dependent transcription by facilitating recruitment of the p300 coactivator to mef2-response elements.
- YWHAQ (14-3-3 protein theta) up-regulates MEF2D by binding.
  Evidence (PMID 11433030; Homo sapiens): 14-3-3tau associates with and activates the mef2d transcription factor during muscle cell differentiation.
- MAPK14 (Mitogen-activated protein kinase 14) up-regulates the activity of MEF2D by phosphorylation.
  Evidence (PMID 21902831; Homo sapiens): Through phosphorylation of mef2d, p38 recruits an ash2l-containing complex to myogenic loci during differentiation, which results in the marking of these genes for expression.
  Evidence (PMID 18026121; Homo sapiens, muscle): Targeting of ash2l to specific genes is mediated by the transcriptional regulator mef2d. Furthermore, this interaction is modulated during differentiation through activation of the p38 mapk signaling pathway via phosphorylation of mef2d.
- MAPK7 (Mitogen-activated protein kinase 7) up-regulates MEF2D by phosphorylation at Ser180 (LTDPRLLsPQQPALQ).
  Evidence (PMID 10849446; Homo sapiens, HeLa cell): Here, we demonstrate that, in addition to mef2c, bmk1 phosphorylates and activates mef2a and mef2d but not mef2b. the sites phosphorylated by activated bmk1 were mapped to ser-355, thr-312, and thr-319 of mef2a and ser-179 of mef2d both in vitro and in vivo.
- CABIN1 (Calcineurin-binding protein cabin-1) down-regulates MEF2D (indirect).
  Evidence (PMID 17172641; Homo sapiens): Thus, cabin1 recruits chromatin-modifying enzymes, both histone deacetylases and a histone methyltransferase, to repress mef2 transcriptional activity.
- TGFB1 (Transforming growth factor beta-1 proprotein) down-regulates MEF2D (indirect).
  Evidence (PMID 14739161; Mus musculus): Tgf-beta was shown to inhibit myogenin and mef2d expression and myotube formation in c2c12.
- CDK4 (Cyclin-dependent kinase 4) down-regulates MEF2D by binding; acting in CyclinD/CDK4.
  Evidence (PMID 21902831; Homo sapiens): In contrast to cdk2, cyclin d/cdk4 blocks myod activity through an as yet unclear mechanism that may involve direct binding. Cyclin d/cdk4 can also block the activity of myogenin and all mef2 isoforms.
- CyclinD/CDK4 (complex: CDK4, CCND1) down-regulates MEF2D by binding.
  Evidence (PMID 21902831; Homo sapiens): In contrast to cdk2, cyclin d/cdk4 blocks myod activity through an as yet unclear mechanism that may involve direct binding. Cyclin d/cdk4 can also block the activity of myogenin and all mef2 isoforms.
- HDAC4 (Histone deacetylase 4) down-regulates MEF2D by binding.
  Evidence (PMID 10737771; Homo sapiens): We discovered that mef2 interacts with histone deacetylases (hdacs) 4 and 5, resulting in repression of the transcriptional activity of mef2.
- HDAC5 (Histone deacetylase 5) down-regulates MEF2D by binding.
  Evidence (PMID 11062529; Homo sapiens): The histone deacetylase hdac-5, upon dephosphorylation and translocation to the nucleus, directly inactivates mef2, preventing myogenesis.
- CDK5 (Cyclin-dependent kinase 5) down-regulates the activity of MEF2D by phosphorylation at Ser444 (SIKSEPVsPSRERSP).
  Evidence (PMID 19812325; Homo sapiens): In this case, cdk5 phosphorylates MEF2D on Ser444 suppressing its transcriptional activity.
- CyclinD/CDK4 (complex: CDK4, CCND1) destabilizes MEF2D by phosphorylation at Ser98 (KGFNGCDsPEPDGED), Ser110 (GEDSLEQsPLLEDKY).
  Evidence (PMID 25733682; Mus musculus, NIH-3T3 cell): MEF2C and MEF2D interact with the E3 ligase F-box protein SKP2, which mediates their subsequent degradation through the ubiquitin-proteasome system. The cyclin-dependent kinase 4 (CDK4)/cyclin D1 complex phosphorylates MEF2D on serine residues 98 and 110, and phosphorylation of these residues is an important determinant for SKP2 binding.
- DYRK1A (Dual specificity tyrosine-phosphorylation-regulated kinase 1A) down-regulates the activity of MEF2D by phosphorylation at Ser251 (NKVIPAKsPPPPTHS).
  Evidence (PMID 34109727; Homo sapiens, HEK-293 cell): DYRK1A phosphorylates MEF2D and decreases its transcriptional activity
  Evidence (PMID 34109727; in vitro): Here, we uncovered that dual-specificity tyrosine phosphorylation regulated kinase 1A (DYRK1A), a kinase critical in Down's syndrome pathogenesis, directly bound to and phosphorylated MEF2D at Ser251 in vitro. Phosphorylation of MEF2D by DYRK1A significantly increased MEF2D protein level but attenuated its transcriptional activity, which resulted in decreased transcriptions of MEF2D target genes.
- SCF-SKP2 (complex: SKP1, SKP2, CUL1) destabilizes MEF2D by ubiquitination.
  Evidence (PMID 25733682; Mus musculus, NIH-3T3 cell): MEF2C and MEF2D interact with the E3 ligase F-box protein SKP2, which mediates their subsequent degradation through the ubiquitin-proteasome system. The cyclin-dependent kinase 4 (CDK4)/cyclin D1 complex phosphorylates MEF2D on serine residues 98 and 110, and phosphorylation of these residues is an important determinant for SKP2 binding.